Negative regulation of heterotrimeric GPCR signaling pathway (through G alpha q and PLC beta) ( GPCR signaling (G alpha q) )
Source: INOH, through Pathway Commons. Organism: Homo sapiens.
Genes (20): GNAQ, RGS1, RGS10, RGS11, RGS12, RGS13, RGS14, RGS16, RGS17, RGS18, RGS19, RGS2, RGS20, RGS3, RGS4, RGS5, RGS6, RGS7, RGS8, RGS9
Small molecules (2): GDP; GTP
The pairs below are inferred automatically from reactions and complexes. Any citations are for those, not for the pair itself. Where INOH names a whole class, such as kinases, every member is listed, tested or not.

Relations between its molecules:
- GTP is consumed under control of GNAQ [PMID 11604548]; RGS1, RGS10, RGS11, RGS12, RGS13, RGS14, RGS16, RGS17, RGS18, RGS19, RGS2, RGS20, RGS3, RGS4, RGS5, RGS6, RGS7, RGS8, RGS9 [PMID 8774883, 11604548].
- GTP is used to produce GDP [PMID 8774883, 11604548, 15780592, 17097148, 17604717, 18466115 and 2 more].
- GNAQ controls production of GDP [PMID 11604548].
- Each of RGS1, RGS10, RGS11, RGS12, RGS13, RGS14, RGS16, RGS17, RGS18, RGS19, RGS2, RGS20, RGS3, RGS4, RGS5, RGS6, RGS7, RGS8, RGS9 controls production of GDP [PMID 8774883, 11604548].